microRNA: gga-miR-302b-3p
Species: Gallus gallus
Database: miRTarBase
Content: experimentally tested microRNA to target interactions; genes are those of the organism named

Repressed targets with strong evidence (1):
- GPI (glucose-6-phosphate isomerase): Flow, GFP reporter assay, Luciferase reporter assay, qRT-PCR; PMID 23825378
